Regulon: SCO1614 regulon
Species: Streptomyces coelicolor A3(2)
Database: Abasy Atlas

Repressed targets (1):
- SCO1613: weak evidence
